# Butyl acetate
KEGG compound C12304
Also called: n-Butyl acetate

## Properties
  Formula: C6H12O2
  Exact mass: 116.0837
  Mol weight: 116.16

## Cross-references
  CAS: 123-86-4
  PubChem: 582695
  KNApSAcK: C00048958
  PDB-CCD: 8JZ[PDBj]
  NIKKAJI: J2.932G
